Organism: Oryctolagus cuniculus
EC: 3.6.4.10
Specific function: Molecular chaperone that promotes the maturation, structural maintenance and proper regulation of specific target proteins involved for instance in cell cycle control and signal transduction. Undergoes a functional cycle that is linked to its ATPase activity which is essential for its chaperone activity. This cycle probably induces conformational changes in the client proteins, thereby causing their activation. Interacts dynamically with various co-chaperones that modulate its substrate recognition, ATPase cycle and chaperone function. Engages with a range of client protein classes via its interaction with various co-chaperone proteins or complexes, that act as adapters, simultaneously able to interact with the specific client and the central chaperone itself. Recruitment of ATP and co-chaperone followed by client protein forms a functional chaperone. After the completion of the chaperoning process, properly folded client protein and co-chaperone leave HSP90 in an ADP-bound partially open conformation and finally, ADP is released from HSP90 which acquires an open conformation for the next cycle. Plays a critical role in mitochondrial import, delivers preproteins to the mitochondrial import receptor TOMM70. Apart from its chaperone activity, it also plays a role in the regulation of the transcription machinery. HSP90 and its co-chaperones modulate transcription at least at three different levels. In the first place, they alter the steady-state levels of certain transcription factors in response to various physiological cues. Second, they modulate the activity of certain epigenetic modifiers, such as histone deacetylases or DNA methyl transferases, and thereby respond to the change in the environment. Third, they participate in the eviction of histones from the promoter region of certain genes and thereby turn on gene expression. Binds bacterial lipopolysaccharide (LPS) and mediates LPS-induced inflammatory response, including TNF secretion by monocytes. Antagonizes STUB1-mediated inhibition of TGF-beta signaling via inhibition of STUB1-mediated SMAD3 ubiquitination and degradation. Mediates the association of TOMM70 with IRF3 or TBK1 in mitochodria outer membrane which promotes host antiviral response.
Domains: HATPase_c (PF02518), HSP90 (PF00183)

Associated metabolites:
Lipopolysaccharide; TGF-beta

Gene Ontology:
Biological process: positive regulation of interferon-beta production; cellular response to virus; activation of innate immune response; response to heat; protein folding; regulation of apoptotic process; response to cold; positive regulation of defense response to virus by host; response to antibiotic
Cellular component: mitochondrion; plasma membrane; nucleus; cytoplasm; melanosome
Molecular function: phosphoprotein binding; unfolded protein binding; ATP binding; ATPase activity

References:
PMID 2507541, PMID 9195923

Protein: Heat shock protein HSP 90-alpha (gene HSP90AA1, UniProt P30946, HMDBP13833)